Pathway figure: Stiffness-Activated GEF-H1 Expression Exacerbates LPS-Induced Lung Inflammation
Paper: Stiffness-Activated GEF-H1 Expression Exacerbates LPS-Induced Lung Inflammation. Isa Mambetsariev, et al. PLoS One. 2014;9(4):e92670. PMC3989185, F8
Candidate Homo sapiens genes, from OCR of the figure and alias matching: RHO, ICAM1, LOX
Candidate Mus musculus genes, from OCR of the figure and alias matching: Rho, Icam1, Lox

Caption: LPS or other inflammatory interventions activate inflammatory cascades in endothelial cells manifested by cytokine production and expression of leukocyte adhesion molecules. In addition, LPS stimulates expression of ECM proteins and LOX leading to local tissue stiffening and stiffness-induced expression of GEF-H1. GEF-H1 - Rho signaling pathway then provides a positive feedback mechanism leading to escalation of vascular inflammation and acute lung injury.
